# Signaling by Leucine-Rich Repeat Transmembrane Neuronal Protein
Organism: Homo sapiens
Source: CellPhoneDB v5

Ligand -> receptor pairs (+ joins subunits):
1. LRRTM2 -> NRXN2 (ligand-receptor; PMID 29100073)
2. LRRTM2 -> NRXN3 (ligand-receptor; PMID 29100073)
3. LRRTM2 -> NRXN1 (ligand-receptor; PMID 29100073)
4. NCAM1 -> AGRN (ligand-receptor)
5. LRRTM1 -> NRXN2 (ligand-receptor; PMID 29100073)
6. LRRTM1 -> NRXN3 (ligand-receptor; PMID 29100073)
7. LRRTM1 -> NRXN1 (ligand-receptor; PMID 29100073)
8. LRRTM4 -> NRXN2 (ligand-receptor; PMID 29100073)
9. LRRTM4 -> PTPRS (ligand-receptor; PMID 29100073, 34966732)
10. LRRTM4 -> NRXN3 (ligand-receptor; PMID 29100073)
11. LRRTM4 -> NRXN1 (ligand-receptor; PMID 29100073)
12. LRRTM3 -> NRXN2 (ligand-receptor; PMID 29100073)
13. LRRTM3 -> NRXN3 (ligand-receptor; PMID 29100073)
14. LRRTM3 -> NRXN1 (ligand-receptor; PMID 29100073)

Ligand-side genes: LRRTM1 (Leucine-rich repeat transmembrane neuronal protein 1); LRRTM2 (Leucine-rich repeat transmembrane neuronal protein 2); LRRTM3 (Leucine-rich repeat transmembrane neuronal protein 3); LRRTM4 (Leucine-rich repeat transmembrane neuronal protein 4); NCAM1 (Neural cell adhesion molecule 1)
Receptor genes: AGRN (Agrin); NRXN1 (Neurexin-1); NRXN2 (Neurexin-2); NRXN3 (Neurexin-3); PTPRS (Receptor-type tyrosine-protein phosphatase S)